Subunit: DNMT3A
Organism: Homo sapiens

Complexes listed under this subunit:
- DNMT3A x5 [PDB; PDB:3llr, PDB:8tdr, PDB:8te3, PDB:8te4, PDB:8te1]
- DNMT3L-DNMT3A complex: DNMT3L x2, DNMT3A x2 [CORUM, Compleat, ComplexPortal, PDB; PMID 15105426, 25383530, 14755292, 17713477; PDB:6W8J, PDB:6F57, PDB:6W8D, PDB:6W89, PDB:6w8d, PDB:6f57, PDB:6brr, PDB:6W8B]